STE7 (SGD:S000002318)
GO-CAM causal activity model. Organism: Saccharomyces cerevisiae S288C.

Annotated activities:
- STE7 has MAP kinase kinase activity; input FUS3 [direct assay: PMID 8384702]
- STE7 has MAP kinase kinase activity; input KSS1; part of response to pheromone triggering conjugation with cellular fusion [direct assay: PMID 8668180]
- STE7 acts in signal transduction involved in filamentous growth [mutant phenotype: PMID 15456892]
- STE7 acts in cell integrity MAPK cascade [genetic interaction: PMID 10880465]
- STE7 acts in pseudohyphal growth [mutant phenotype: PMID 8643578]
- STE7 acts in invasive growth in response to glucose limitation [genetic interaction, mutant phenotype: PMID 8001818, PMID 9363895]
- STE7 acts in pheromone response MAPK cascade [direct assay, genetic interaction, mutant phenotype, physical interaction: PMID 8159759, PMID 8455599, PMID 8668180]
Other statements:
- STE7 (located in cytoplasm) [direct assay: PMID 11781566]
- STE7 (located in mating projection tip) [direct assay: PMID 11781566]
- STE7 (located in mating projection tip) [direct assay: PMID 17952059]